Organism: Rattus norvegicus
Assembly: Heterodimer

Components:
1. Calcr (Calcitonin receptor, UniProt P32214), 1 copy
2. Ramp1 (Receptor activity-modifying protein 1, UniProt Q9JJ74), 1 copy

Ligands: Amylin (Amy, P12969-PRO_0000004122)
ChEMBL targets: CHEMBL2107837
Evidence: biological system reconstruction evidence based on inference from background scientific knowledge used in manual assertion (ECO:0005547)
References: PMID 35324283

Complex: Amylin receptor 1 complex
Complex Portal accession: CPX-246
Also called: Amylin receptor AMY1, CALCR/RAMP1; AMY1 complex

A transmembrane, G-protein-coupled signalling receptor complex that serves as receptor for amylin polypeptide (Amy). Amylin is produced in beta-islet cells of the pancreas. It is implicated in selective inhibition of insulin-stimulated glucose utilization and glycogen deposition in muscle, gastric emptying, gastric acid secretion, postprandial glucagon secretion and food intake and aids weight loss. CALCR only acts as amylin receptor when bound by RAMP proteins. In the absence of RAMP proteins, CALCR functions as calcitonin receptor. Unlike the calcitonin receptor-like receptors (CPX-248, CPX-244, CPX-245), the calcitonin receptor can migrate to the plasma membrane without guidance from RAMP proteins.

Gene Ontology: adenylate cyclase-activating G-protein coupled receptor signaling pathway (GO:0007189); amylin receptor complex 1 (GO:0150056); amylin binding (GO:0097645); amylin receptor 1 signaling pathway (GO:0150059); amylin receptor activity (GO:0097643)